Pathway figure: Molecular signalling of TRAIL
Paper: Divergent Roles for TRAIL in Lung Diseases. Adam T. Braithwaite, et al. Front Med (Lausanne). 2018;5:212. PMC6072839, Figure 2
Candidate Homo sapiens genes, from OCR of the figure and alias matching: FADD, RIPK1, TRAF2

Caption: Molecular signalling of TRAIL. (A) Three proteolytically-cleaved tumour necrosis factor-related apoptosis-inducing ligand (TRAIL) proteins form a homotrimeric structure when binding death receptor 4 (DR4) or death receptor 5 (DR5) at the cell membrane. These are joined by Fas-associated death domain (FADD) and procaspase-8 to form the so-called death-inducing signalling complex (DISC). The DISC causes activation of the caspase cascade, leading to apoptosis of the cell. TRAIL may also bind the membrane decoy receptors (DcR1/2) or soluble osteoprotegerin (OPG), which do not contain a death domain, thus preventing TRAIL-induced apoptosis. Apoptosis can also be suppressed by (FADD-like interleukin-1β-converting enzyme)-inhibitory protein (c-FLIP), which inhibits the function of the DISC. (B) In the non-canonical signalling pathway, the receptor and ligand are thought to be lost, leaving FADD and caspase-8 to be joined by receptor-interacting serine/threonine-protein kinase 1 (RIPK1), TNF receptor-associated factor 2 (TRAF2) and inhibitor of NF-κB kinase subunit gamma (IKK-γ). This secondary signalling complex initiates protein kinase signalling pathways, leading to activation of kinases including nuclear factor kappa-light-chain-enhancer of activated B cells (NF-κB), p38 (mitogen-activated protein kinase; MAPK), c-Jun N-terminal kinase (JNK), phosphatidylinositide 3-kinases (PI3K) and extracellular signal-regulated kinase (ERK). The effects of these kinases include survival, proliferation and migration.
